Oxgr1 (MGI:MGI:2685145)
GO-CAM causal activity model. Organism: Mus musculus.

Annotated activities:
- Oxgr1 has AMP binding [sequence orthology: PMID 15001573]
- Oxgr1 has G protein-coupled adenosine receptor activity [sequence orthology: PMID 15001573]
- Oxgr1 acts causally upstream of or within adenylate cyclase-modulating G protein-coupled receptor signaling pathway [sequence orthology: PMID 15001573]
- Oxgr1 has purine nucleoside binding [sequence orthology: PMID 15001573]